Schematic illustrating the Wnt/Beta-catenin pathway
Dysregulation of Wnt/β-catenin Signaling in Gastrointestinal Cancers. Bryan D. White, et al. Gastroenterology. ;142(2):219-232. PMC3285553, F1

Schematic illustrating the Wnt/β-catenin pathway. (A) In the absence of a Wnt signal, β-catenin is bound to E-Cadherin (E-CAD) at adherens junctions or is phosphorylated by a destruction complex comprised of the core proteins AXIN, APC (adenomatous polyposis coli), GSK3 (glycogen synthase kinase), and CK1 (casein kinase 1). N-terminal phosphorylated β-catenin is targeted for ubiquitination and subsequent proteasomal degradation, maintaining low levels of cystosolic and nuclear β-catenin. Expression of Wnt/β-catenin target genes via activation of TCF/LEF (T-cell factor/lymphoid enhancer factor) transcription factors is inhibited by the transcriptional repressor Groucho. (B) Wnt ligand initiates signaling through FZD (Frizzled) receptor and LRP (low-density lipoprotein receptor-related protein) co-receptor, activating and recruiting DVL (Dishevelled) and Axin to the membrane, thereby disrupting the destruction complex. Higher cytosolic levels of β-catenin result in its translocation into the nucleus, where it binds TCF/LEF transcription factors and displaces Groucho to trans-activate Wnt/β-catenin target gene expression.

Text mining of the figure suggests these Homo sapiens genes: FZD7, GSK3B, FZD6, FZD10, FZD2, FZD8, WNT6, FZD9, WNT8B, WNT5A, WNT9A, WNT7A, DVL3, WNT3, WNT1, WNT2B, DVL2, GSK3A, WNT10B, WNT4, WNT9B, FZD3, WNT2, WNT8A, DVL1, CTNNB1, WNT7B, CSNK1A1, APC, WNT10A, WNT16, WNT3A, WNT5B, FZD4, WNT11, AXIN2, FZD1, AXIN1, FZD5
